Reaction: H2O + Neoagarotetraose <-> 2 Neoagarobiose (SABIO-RK)
MetaNetX Reaction: MNXR131183

Agarivorans albus: beta-agarase (EC 3.2.1.81), P85974. Source: Purification and characterization of a novel beta-agarase, AgaA34, from Agarivorans albus YKW-34 (PMID 18071641).
  - Neoagarotetraose + H2O => Neoagarobiose; rate law Michaelis-Menten; pH 8, 40 °C; Km(Neoagarotetraose) 0.000333 M, Vmax 0.005217 mol s^-1 g^-1, kcat 0.27 s^-1, kcat/Km(Neoagarotetraose) 810 M^-1 s^-1, concentration(Neoagarotetraose) 0.04 to 0.4 mg/ml